A logical model

Compartments: extracellular; cytosol

Species
- Superoxide [extracellular]: symbol S_12; fixed. superoxide anion, (O -2) When superoxide is OFF (value of 0), there is a low level of superoxide. When Iron is ON (value of 1), there is a high level of superoxide.
-  Iron [extracellular]: symbol S_17; fixed. Free Iron When Iron is OFF (value of 0), there is a low level of free iron. When Iron is ON (value of 1), there is a high level of free iron.
- HapX [cytosol]: symbol S_1; initial 0; levels 0-1. Protein Name: BZIP transcription factor HapX UniProt ID: Q4WER3 Gene: AFUA_5G03920 Gene ID: 3505667 This node denotes the HapX protein When HapX is OFF (value of 0), HapX has low activity. When HapX is ON (value of 1), HapX has high activity.
- LIP [cytosol]: symbol S_2; initial 0; levels 0-1. Labile iron pool When LIP is OFF (value of 0), there is low iron in the system. When LIP is ON (value of 1), there is high iron in the system.
- RIA [cytosol]: symbol S_3; initial 0; levels 0-1. Reductive Iron Assimilation When RIA is OFF (value of 0), RIA has low activity. When RIA is ON (value of 1), RIA has high activity.
- CccA [cytosol]: symbol S_4; initial 0; levels 0-1. Gene Name: AFUA_4G12530 iron importer to vacuole UniProtID: Q4WQE4 Gene ID: 3509293, When CccA is OFF (value of 0), CccA has low activity. When CccA is ON (value of 1), CccA has high activity.
- ThP [cytosol]: symbol S_5; initial 0; levels 0-1. thioredoxin pathway When ThP is OFF (value of 0), ThP has low activity. When ThP is ON (value of 1), ThP has high activity.
- sreA [cytosol]: symbol S_6; initial 0; levels 0-1. This node denotes the sreA gene. UniProtID: Q4WV91 Gene: AFUA_5G11260 Protein Name: Siderophore transcription factor SreA Gene ID: 3510986 When sreA is OFF (value of 0), sreA is lowly expressed. When sreA is ON (value of 1),sreA is highly expressed.
- ROS [cytosol]: symbol S_7; initial 0; levels 0-1. Reactive oxygen species When ROS is OFF (value of 0), ROS is low. When ROS is ON (value of 1), ROS is high.
- Cat1/2 [cytosol]: symbol S_8; initial 0; levels 0-1. UniProtID: Q92405/Q7Z7W6 Gene: catB/katG Protein Name: Catalase B/Catalase-peroxidase hyphal catalases Gene ID: 3506033/3504583 When Cat1/2 is OFF (value of 0), Cat1/2 has low activity. When Cat1/2 is ON (value of 1), Cat1/2 has high activity.
- EstB [cytosol]: symbol S_9; initial 0; levels 0-1. Gene ID: 3505888 UniProtID: Q4WF29 Protein Name: Siderophore esterase IroE-like, putative Gene: Afu3g03660 This node represents a TAFC-specific esterase When EstB is OFF (value of 0), EstB has low activity. When EstB is ON (value of 1), EstB has high activity.
- SreA [cytosol]: symbol S_10; initial 0; levels 0-1. Protein Name: Siderophore transcription factor SreA This node denotes the SreA protein. Gene: AFUA_5G11260 UniProtID: Q4WV91 Gene ID: 3510986 When SreA is OFF (value of 0), SreA has low activity. When SreA is ON (value of 1),SreA has high activity.
- Yap1 [cytosol]: symbol S_11; initial 0; levels 0-1. Protein: BZIP transcription factor AP-1/Yap1, putative Gene: AFUA_6G09930 UniProt ID: Q4WMH0 Gene ID: 3508187 When Yap1 is OFF (value of 0), Yap1 has low activity. When Yap1 is ON (value of 1), Yap1 has high activity.
- ICP [cytosol]: symbol S_13; initial 0; levels 0-1. Iron consuming pathways When ICP is OFF (value of 0), ICP has low activity. When ICP is ON (value of 1), ICP has high activity.
- TAFC [cytosol]: symbol S_14; initial 0; levels 0-1. triacetylfusarinine C Extracellular siderophore When TAFC is OFF (value of 0), TAFC is experiencing low synthesis. When TAFC is ON (value of 1), TAFC is experiencing high synthesis.
- SOD2/3 [cytosol]: symbol S_15; initial 0; levels 0-1. Protein Name: superoxide dismutase/Superoxide dismutase [Mn], mitochondrial Gene ID: 3509547/3509846 UniProt ID: Q4WQ50/Q92450 Gene: AFUA_4G11580/AFUA_1G14550 When SOD2/3 is OFF (value of 0), SOD2/3 has low activity. When SOD2/3 is ON (value of 1), SOD2/3 has high activity.
- SidA [cytosol]: symbol S_16; initial 0; levels 0-1. Protein Name: L-ornithine N(5)-monooxygenase Gene: SidA UniProtID: Q4WER3 Gene ID: 3505667 When SidA is OFF (value of 0), SidA has low activity. When SidA is ON (value of 1), SidA has high activity.
- FCplusFe [cytosol]: symbol S_18; initial 0; levels 0-1. When FCplusFe is OFF (value of 0), there is low iron in the system. When FCplusFe is ON (value of 1), there is high iron in the system. Intracellular siderophore (ferricrocin) with bound iron
- FCminusFe [cytosol]: symbol S_19; initial 0; levels 0-1. Intracellular siderophore (ferricrocin) without bound iron When FCminusFe is OFF (value of 0), FCminusFe is experiencing low synthesis. When FCminusFe is ON (value of 1), FCminusFe is experiencing high synthesis.
- MirB [cytosol]: symbol S_20; initial 0; levels 0-1. Protein Name: MFS siderochrome iron transporter MirB Gene: AFUA_3G03640 UniProt ID: Q4WF31 Gene ID: 3505886 TAFC-specific importer When MirB is OFF (value of 0), MirB has low activity. When MirB is ON (value of 1), MirB has high activity.
- hapX [cytosol]: symbol S_21; initial 0; levels 0-1. This node denotes the HapX gene. UniProtID: Q4WER3 Gene: AFUA_5G03920 Gene ID: 3505667 Protein Name: BZIP transcription factor HapX When hapX is OFF (value of 0), hapX is lowly expressed. When hapX is ON (value of 1), hapX is highly expressed.
- VAC [cytosol]: symbol S_22; initial 0; levels 0-1. Vacuole When VAC is OFF (value of 0), there is low iron in the system. When VAC is ON (value of 1), there is high iron in the system.

Logical rules
- HapX [cytosol]: level 1 if S_21 = 1 and not (S_2 = 1); otherwise 0
   inputs: LIP [cytosol] (inhibits), hapX [cytosol] (activates)
   hapX activates HapX. LIP inhibits HapX and is dominant to HapX.
- LIP [cytosol]: level 1 if S_14 = 1 and S_20 = 1 and S_9 = 1 or S_3 = 1 and S_17 = 1; otherwise 0
   inputs: TAFC [cytosol] (activates),  Iron [extracellular] (activates), MirB [cytosol] (activates), RIA [cytosol] (activates), EstB [cytosol] (activates)
   RIA with Iron activates LIP. TAFC with EstB and MirB activate LIP.
- RIA [cytosol]: level 1 if not (S_10 = 1); otherwise 0
   inputs: SreA [cytosol] (inhibits)
   SreA inhibits RIA.
- CccA [cytosol]: level 1 if not (S_1 = 1); otherwise 0
   inputs: HapX [cytosol] (inhibits)
   HapX inhibits CccA.
- ThP [cytosol]: level 1 if S_11 = 1; otherwise 0
   inputs: Yap1 [cytosol] (activates)
   Yap1 activates ThP.
- sreA [cytosol]: level 1 if not (S_1 = 1); otherwise 0
   inputs: HapX [cytosol] (inhibits)
   HapX inhibits sreA.
- ROS [cytosol]: level 1 if S_2 = 1 or S_7 = 1 and not (S_15 = 1 and (S_5 = 1 or S_8 = 1)) or S_12 = 1 and not (S_15 = 1 and S_5 = 1 and S_8 = 1); otherwise 0
   inputs: LIP [cytosol] (activates), ROS [cytosol] (activates), ThP [cytosol] (activates), SOD2/3 [cytosol] (inhibits), Superoxide [extracellular] (activates), Cat1/2 [cytosol] (activates)
   LIP activates ROS. ROS activates ROS. Superoxide activates ROS. SOD2/3 with Cat1/2 and ThP inhibit ROS and are dominant to LIP, ROS, and Superoxide.
- Cat1/2 [cytosol]: level 1 if S_11 = 1 and not (S_1 = 1); otherwise 0
   inputs: Yap1 [cytosol] (activates), HapX [cytosol] (inhibits)
   Yap1 activates Cat1/2. HapX inhibits Cat1/2 and is dominant to Yap1.
- EstB [cytosol]: level 1 if not (S_10 = 1); otherwise 0
   inputs: SreA [cytosol] (inhibits)
   EstB inhibits SreA.
- SreA [cytosol]: level 1 if S_2 = 1 and S_6 = 1; otherwise 0
   inputs: LIP [cytosol] (activates), sreA [cytosol] (activates)
   LIP with sreA activates SreA.
- Yap1 [cytosol]: level 1 if S_7 = 1; otherwise 0
   inputs: ROS [cytosol] (activates)
   ROS activates Yap1.
- ICP [cytosol]: level 1 if S_22 = 1 and not (S_1 = 1) or S_18 = 1 and not (S_1 = 1); otherwise 0
   inputs: FCplusFe [cytosol] (activates), VAC [cytosol] (activates), HapX [cytosol] (inhibits)
   FCplusFe activates ICP. VAC activates ICP. HapX inhibits ICP and is dominant to FCplusFe and VAC.
- TAFC [cytosol]: level 1 if S_16 = 1; otherwise 0
   inputs: SidA [cytosol] (activates)
   SidA activates TAFC.
- SOD2/3 [cytosol]: level 1 if S_11 = 1; otherwise 0
   inputs: Yap1 [cytosol] (activates)
   Yap1 activates SOD2/3.
- SidA [cytosol]: level 1 if S_1 = 1 and not (S_10 = 1); otherwise 0
   inputs: SreA [cytosol] (inhibits), HapX [cytosol] (activates)
   HapX activates SidA. SreA inhibits SidA and is dominant to HapX.
- FCplusFe [cytosol]: level 1 if S_19 = 1 and S_2 = 1; otherwise 0
   inputs: LIP [cytosol] (activates), FCminusFe [cytosol] (activates)
   FCminusFe with LIP activates FCplusFe.
- FCminusFe [cytosol]: level 1 if S_16 = 1; otherwise 0
   inputs: SidA [cytosol] (activates)
   SidA activates FCminusFe.
- MirB [cytosol]: level 1 if S_1 = 1 and not (S_10 = 1); otherwise 0
   inputs: SreA [cytosol] (inhibits), HapX [cytosol] (activates)
   HapX activates MirB. SreA inhibit MirB and is dominant to HapX.
- hapX [cytosol]: level 1 if not (S_10 = 1); otherwise 0
   inputs: SreA [cytosol] (inhibits)
   SreA inhibits hapX.
- VAC [cytosol]: level 1 if S_4 = 1 and S_2 = 1; otherwise 0
   inputs: LIP [cytosol] (activates), CccA [cytosol] (activates)
   CccA with LIP activates VAC.

This is Iron acquisition and oxidative stress response in aspergillus fumigatus. (SBML model, repository KevinJChen/cellcollective).

Publication: PMID 25908096

Aspergillus fumigatus is a ubiquitous airborne fungal pathogen that presents a life-threatening health risk to individuals with weakened immune systems. A. fumigatus pathogenicity depends on its ability to acquire iron from the host and to resist host-generated oxidative stress. Gaining a deeper understanding of the molecular mechanisms governing A. fumigatus iron acquisition and oxidative stress response may ultimately help to improve the diagnosis and treatment of invasive aspergillus infections. This study follows a systems biology approach to investigate how adaptive behaviors emerge from molecular interactions underlying A. fumigatus iron regulation and oxidative stress response. We construct a Boolean network model from known interactions and simulate how changes in environmental iron and superoxide levels affect network dynamics. We propose rules for linking long term model behavior to qualitative estimates of cell growth and cell death. These rules are used to predict phenotypes of gene deletion strains. The model is validated on the basis of its ability to reproduce literature data not used in model generation. The model reproduces gene expression patterns in experimental time course data when A. fumigatus is switched from a low iron to a high iron environment. In addition, the model is able to accurately represent the phenotypes of many knockout strains under varying iron and superoxide conditions. Model simulations support the hypothesis that intracellular iron regulates A. fumigatus transcription factors, SreA and HapX, by a post-translational, rather than transcriptional, mechanism. Finally, the model predicts that blocking siderophore-mediated iron uptake reduces resistance to oxidative stress. This indicates that combined targeting of siderophore-mediated iron uptake and the oxidative stress response network may act synergistically to increase fungal cell killing.